iECIAI39_1322: genome-scale metabolic model of Escherichia coli IAI39
A model in the BiGG Models knowledgebase.

The model has 2721 reactions, 1953 metabolites and 1320 genes. Metabolites by compartment: cytosol 1094, periplasm 474, extracellular space 385.

Subsystems (reactions, genes):
- Extracellular exchange: 384, 0
- Transport, Inner Membrane: 328, 229
- Transport, Outer Membrane Porin: 271, 7
- Cofactor and Prosthetic Group Biosynthesis: 228, 180
- Glycerophospholipid Metabolism: 225, 23
- Alternate Carbon Metabolism: 182, 160
- Nucleotide Salvage Pathway: 140, 76
- Cell Envelope Biosynthesis: 132, 50
- Inorganic Ion Transport and Metabolism: 116, 76
- Lipopolysaccharide Biosynthesis / Recycling: 56, 43
- Membrane Lipid Metabolism: 52, 15
- Oxidative Phosphorylation: 50, 91
- Transport, Outer Membrane: 46, 23
- Arginine and Proline Metabolism: 40, 39
- Murein Recycling: 38, 29
- Reactions with no subsystem: 30, 25
- Unassigned: 27, 34
- Purine and Pyrimidine Biosynthesis: 26, 22
- Tyrosine, Tryptophan, and Phenylalanine Metabolism: 23, 24
- tRNA Charging: 22, 23
- Glycolysis/Gluconeogenesis: 22, 32
- Transport Outer Membrane Porin: 20, 5
- Threonine and Lysine Metabolism: 19, 19
- Valine, Leucine, and Isoleucine Metabolism: 16, 15
- Transport: 15, 14
- Murein Biosynthesis: 15, 10
- Cysteine Metabolism: 14, 25
- Citric Acid Cycle: 14, 21
- Methionine Metabolism: 14, 13
- Glycine and Serine Metabolism: 14, 14
- Pentose Phosphate Pathway: 12, 13
- Pyruvate Metabolism: 11, 38
- Histidine Metabolism: 11, 10
- Alanine and Aspartate Metabolism: 10, 13
- Methylglyoxal Metabolism: 9, 8
- Nitrogen Metabolism: 9, 14
- Folate Metabolism: 8, 9
- Anaplerotic Reactions: 8, 10
- Lipopolysaccharide Biosynthesis,  Recycling: 8, 4
- Intracellular demand: 7, 0
- Transport Inner Membrane: 7, 5
- Glutamate Metabolism: 5, 7
- Transport; Inner Membrane: 5, 0
- Biomass and maintenance functions: 4, 1
- Glyoxylate Metabolism: 3, 3
- Lysine Metabolism: 3, 3
- Exchange: 3, 3
- Alternate Carbon source: 3, 5
- iron metabolism: 2, 1
- penicillin breakdown: 2, 4
- Lipopolysaccharide Biosynthesis Recycling: 2, 6
- Translation: 1, 1
- Transport Outer Membrane: 1, 4
- Histidine metabolism: 1, 0
- Glutamate metabolism: 1, 2
- Benzoate degradation: 1, 1
- siderophore biosynthesis: 1, 1
- purine metabolism: 1, 1
- Tryptophan metabolism: 1, 1
- Aromatic Acid Breakdown: 1, 4
- Intracellular source/sink: 1, 0

Biomass reaction E. coli biomass objective function (iJO1366) - WT - with 53.95 GAM estimate: 0.000223 10-Formyltetrahydrofolate [cytosol] + 0.000223 2-Demethylmenaquinol 8 [cytosol] + 2.5e-05 [2Fe-2S] iron-sulfur cluster [cytosol] + 0.000248 [4Fe-4S] iron-sulfur cluster [cytosol] + 0.000223 5-Methyltetrahydrofolate [cytosol] + 0.000279 Acetyl-CoA [cytosol] + 0.000223 Adenosylcobalamin [cytosol] + 0.499149 L-Alanine [cytosol] + 0.000223 S-Adenosyl-L-methionine [cytosol] + 0.28742 L-Arginine [cytosol] + 0.234232 L-Asparagine [cytosol] + 0.234232 L-Aspartate [cytosol] + 54.12 ATP [cytosol] + 0.000116 Bis-molybdopterin guanine dinucleotide [cytosol] + 2e-06 Biotin [cytosol] + 0.004952 Calcium [cytosol] + 0.000223 Chorismate [cytosol] + 0.004952 Chloride [cytosol] + 0.002944 Cardiolipin (tetrahexadecanoyl, n-C16:0) [periplasm] + 0.00229 Cardiolipin (tetrahexadec-9-enoyl, n-C16:1) [periplasm] + 0.00118 Cardiolipin (tetraoctadec-11-enoyl, n-C18:1) [periplasm] + 0.000168 Coenzyme A [cytosol] + 2.4e-05 Co2+ [cytosol] + 0.008151 Core oligosaccharide lipid A [extracellular space] + 0.129799 CTP [cytosol] + 0.000674 Copper [cytosol] + 0.088988 L-Cysteine [cytosol] + 0.024805 DATP [cytosol] + 0.025612 DCTP [cytosol] + 0.025612 DGTP [cytosol] + 0.024805 DTTP [cytosol] + 0.000223 Enterochelin [cytosol] + 0.000223 Flavin adenine dinucleotide oxidized [cytosol] + 0.006388 Fe2+ [cytosol] + 0.007428 Iron (Fe3+) [cytosol] + 0.255712 L-Glutamine [cytosol] + 0.255712 L-Glutamate [cytosol] + 0.595297 Glycine [cytosol] + 0.154187 Glycogen [cytosol] + 0.000223 Reduced glutathione [cytosol] + 0.209121 GTP [cytosol] + 48.7529 H2O [cytosol] + 0.000223 Heme O [cytosol] + 0.092056 L-Histidine [cytosol] + 0.282306 L-Isoleucine [cytosol] + 0.18569 Potassium [cytosol] + 0.437778 L-Leucine [cytosol] + 3e-06 Lipoate (protein bound) [cytosol] + 0.333448 L-Lysine [cytosol] + 3.1e-05 Malonyl CoA [cytosol] + 0.149336 L-Methionine [cytosol] + 0.008253 Magnesium [cytosol] + 0.000223 5,10-Methylenetetrahydrofolate [cytosol] + 0.000658 Manganese [cytosol] + 7e-06 Molybdate [cytosol] + 7e-06 Molybdopterin cytosine dinucleotide [cytosol] + 7e-06 Molybdopterin guanine dinucleotide [cytosol] + 0.000223 Menaquinol 8 [cytosol] + 0.001345 Two linked disacharide tripeptide murein units (uncrosslinked, middle of chain) [periplasm] + 0.000605 Two disacharide linked murein units, tripeptide crosslinked tetrapeptide (A2pm->D-ala) (middle of chain) [periplasm] + 0.005381 Two linked disacharide tetrapeptide murein units (uncrosslinked, middle of chain) [periplasm] + 0.005448 Two disacharide linked murein units, tetrapeptide corsslinked tetrapeptide (A2pm->D-ala) (middle of chain) [periplasm] + 0.000673 Three disacharide linked murein units (tetrapeptide crosslinked tetrapeptide (A2pm->D-ala) & tetrapeptide corsslinked tetrapeptide (A2pm->D-ala)) (middle of chain) [periplasm] + 0.001787 Nicotinamide adenine dinucleotide [cytosol] + 4.5e-05 Nicotinamide adenine dinucleotide - reduced [cytosol] + 0.000112 Nicotinamide adenine dinucleotide phosphate [cytosol] + 0.000335 Nicotinamide adenine dinucleotide phosphate - reduced [cytosol] + 0.012379 Ammonium [cytosol] + 0.000307 Nickel [cytosol] + 0.012366 Phosphatidylethanolamine (dihexadecanoyl, n-C16:0) [cytosol] + 0.031798 Phosphatidylethanolamine (dihexadecanoyl, n-C16:0) [periplasm] + 0.009618 Phosphatidylethanolamine (dihexadec-9enoyl, n-C16:1) [cytosol] + 0.024732 Phosphatidylethanolamine (dihexadec-9enoyl, n-C16:1) [periplasm] + 0.004957 Phosphatidylethanolamine (dioctadec-11-enoyl, n-C18:1) [cytosol] + 0.012747 Phosphatidylethanolamine (dioctadec-11-enoyl, n-C18:1) [periplasm] + 0.005707 Phosphatidylglycerol (dihexadecanoyl, n-C16:0) [cytosol] + 0.004892 Phosphatidylglycerol (dihexadecanoyl, n-C16:0) [periplasm] + 0.004439 Phosphatidylglycerol (dihexadec-9-enoyl, n-C16:1) [cytosol] + 0.003805 Phosphatidylglycerol (dihexadec-9-enoyl, n-C16:1) [periplasm] + 0.002288 Phosphatidylglycerol (dioctadec-11-enoyl, n-C18:1) [cytosol] + 0.001961 Phosphatidylglycerol (dioctadec-11-enoyl, n-C18:1) [periplasm] + 0.180021 L-Phenylalanine [cytosol] + 0.000223 Protoheme [cytosol] + 0.214798 L-Proline [cytosol] + 0.03327 Putrescine [cytosol] + 0.000223 Pyridoxal 5'-phosphate [cytosol] + 0.000223 Ubiquinol-8 [cytosol] + 0.000223 Riboflavin [cytosol] + 0.209684 L-Serine [cytosol] + 0.000223 Siroheme [cytosol] + 0.004126 Sulfate [cytosol] + 0.006744 Spermidine [cytosol] + 9.8e-05 Succinyl-CoA [cytosol] + 0.000223 5,6,7,8-Tetrahydrofolate [cytosol] + 0.000223 Thiamine diphosphate [cytosol] + 0.246506 L-Threonine [cytosol] + 0.055234 L-Tryptophan [cytosol] + 0.133993 L-Tyrosine [cytosol] + 5.5e-05 Undecaprenyl diphosphate [cytosol] + 0.140101 UTP [cytosol] + 0.411184 L-Valine [cytosol] + 0.000324 Zinc [cytosol] => 53.95 ADP [cytosol] + 53.95 H+ [cytosol] + 53.9459 Phosphate [cytosol] + 0.749831 Diphosphate [cytosol]

Biomass reaction E. coli biomass objective function (iJO1366) - core - with 53.95 GAM estimate: 0.000223 10-Formyltetrahydrofolate [cytosol] + 2.6e-05 [2Fe-2S] iron-sulfur cluster [cytosol] + 0.000223 2-Octaprenyl-6-hydroxyphenol [cytosol] + 0.00026 [4Fe-4S] iron-sulfur cluster [cytosol] + 0.513689 L-Alanine [cytosol] + 0.000223 S-Adenosyl-L-methionine [cytosol] + 0.295792 L-Arginine [cytosol] + 0.241055 L-Asparagine [cytosol] + 0.241055 L-Aspartate [cytosol] + 54.1248 ATP [cytosol] + 0.000122 Bis-molybdopterin guanine dinucleotide [cytosol] + 2e-06 Biotin [cytosol] + 0.005205 Calcium [cytosol] + 0.005205 Chloride [cytosol] + 0.000576 Coenzyme A [cytosol] + 2.5e-05 Co2+ [cytosol] + 0.133508 CTP [cytosol] + 0.000709 Copper [cytosol] + 0.09158 L-Cysteine [cytosol] + 0.026166 DATP [cytosol] + 0.027017 DCTP [cytosol] + 0.027017 DGTP [cytosol] + 0.026166 DTTP [cytosol] + 0.000223 Flavin adenine dinucleotide oxidized [cytosol] + 0.006715 Fe2+ [cytosol] + 0.007808 Iron (Fe3+) [cytosol] + 0.26316 L-Glutamine [cytosol] + 0.26316 L-Glutamate [cytosol] + 0.612638 Glycine [cytosol] + 0.215096 GTP [cytosol] + 48.6015 H2O [cytosol] + 0.094738 L-Histidine [cytosol] + 0.290529 L-Isoleucine [cytosol] + 0.195193 Potassium [cytosol] + 0.019456 KDO(2)-lipid IV(A) [extracellular space] + 0.450531 L-Leucine [cytosol] + 0.343161 L-Lysine [cytosol] + 0.153686 L-Methionine [cytosol] + 0.008675 Magnesium [cytosol] + 0.000223 5,10-Methylenetetrahydrofolate [cytosol] + 0.000691 Manganese [cytosol] + 7e-06 Molybdate [cytosol] + 0.013894 Two disacharide linked murein units, pentapeptide crosslinked tetrapeptide (A2pm->D-ala) (middle of chain) [periplasm] + 0.001831 Nicotinamide adenine dinucleotide [cytosol] + 0.000447 Nicotinamide adenine dinucleotide phosphate [cytosol] + 0.013013 Ammonium [cytosol] + 0.000323 Nickel [cytosol] + 0.017868 Phosphatidylethanolamine (dihexadecanoyl, n-C16:0) [cytosol] + 0.045946 Phosphatidylethanolamine (dihexadecanoyl, n-C16:0) [periplasm] + 0.054154 Phosphatidylethanolamine (dihexadec-9enoyl, n-C16:1) [cytosol] + 0.02106 Phosphatidylethanolamine (dihexadec-9enoyl, n-C16:1) [periplasm] + 0.185265 L-Phenylalanine [cytosol] + 0.000223 Protoheme [cytosol] + 0.221055 L-Proline [cytosol] + 0.000223 Pyridoxal 5'-phosphate [cytosol] + 0.000223 Riboflavin [cytosol] + 0.215792 L-Serine [cytosol] + 0.000223 Siroheme [cytosol] + 0.004338 Sulfate [cytosol] + 0.000223 5,6,7,8-Tetrahydrofolate [cytosol] + 0.000223 Thiamine diphosphate [cytosol] + 0.253687 L-Threonine [cytosol] + 0.056843 L-Tryptophan [cytosol] + 0.137896 L-Tyrosine [cytosol] + 5.5e-05 Undecaprenyl diphosphate [cytosol] + 0.144104 UTP [cytosol] + 0.423162 L-Valine [cytosol] + 0.000341 Zinc [cytosol] => 53.95 ADP [cytosol] + 53.95 H+ [cytosol] + 53.9457 Phosphate [cytosol] + 0.773903 Diphosphate [cytosol]